Chorismate biosynthesis in Clostridium novyi (strain NT)

Class: Metabolic intermediate biosynthesis

Sub-pathway: chorismate from D-erythrose 4-phosphate and phosphoenolpyruvate
Step 3 of 7: 3-dehydroquinate dehydratase, gene aroD (NT01CX_1316), UniProt A0PYE7, EC 4.2.1.10
  3-dehydroquinate = 3-dehydroshikimate + H2O [RHEA:21096]
  Evidence for the pathway: by sequence model
Step 6 of 7: 3-phosphoshikimate 1-carboxyvinyltransferase, gene aroA (NT01CX_0624), UniProt A0Q388, EC 2.5.1.19
  3-phosphoshikimate + phosphoenolpyruvate => 5-O-(1-carboxyvinyl)-3-phosphoshikimate + phosphate [RHEA:21256]
  Location: Cytoplasm
  Evidence for the pathway: by sequence model
